Pathway figure: Molecular composition, biogenesis, secretion, and uptake of the exosomes
Paper: Extracellular Vesicles in Cancer Immune Microenvironment and Cancer Immunotherapy. Feng Xie, et al. Adv Sci (Weinh). 2019 Dec;6(24):1901779. PMC6918121, Figure 1
Text mining of the figure suggests these Homo sapiens genes: CD9, CD63, CD81, CD82, TSG101

Caption: Molecular composition, biogenesis, secretion, and uptake of the exosomes. a) Exosomes contain complex contents including proteins, mRNA, miRNA, ncRNA, and DNA. TSG101 and Alix are involved in the formation of internal vesicles of MVBs. The tetraspanins such as CD9, CD63, and CD81, are the markers currently used to characterize exosomes. b) Exosomes originate from ILVs in MVBs. Firstly, proteins are transported from the Golgi or internalized from the cell surface, and nucleic acids should be endocytosed and transferred into the early endosomes. Then early endosomes maturate into late endosomes/MVB, which follow either the secretory or the degradative pathway. Microvesicles are released after formation by budding from the cytomembrane. Once released, exosomes can interact with recipient cells by direct signaling through ligand/receptor molecules on their respective surfaces. Exosomes can also be taken up by recipient cells via different manners such as direct fusion of their membrane, endocytosis, macropinocytosis, and even phagocytosis (right). Thus, exosomes function as a mode of intercellular communication and molecular transfer.
